Target: LINC00470
Organism: Homo sapiens
Identifier: Q9BZP3
Protein name: Putative uncharacterized protein encoded by LINC00470

Regulation collected from pathway and interaction resources:
E2F4 (Transcription factor E2F4) regulates transcription of LINC00470 [HTRIdb; PMID 17531812]